Apoptosis induction by the HIV-1 envelope protein at the cell surface
Human Immunodeficiency Virus-1 (HIV-1)-Mediated Apoptosis: New Therapeutic Targets. Zukile Mbita, et al. Viruses. 2014 Aug;6(8):3181-3227. PMC4147692, F3

Mechanisms of apoptosis induction by the HIV-1 envelope protein at the cell surface. This can result from a hemifusion event through the transient interaction between Env- and CD4/CXCR4. This hemifusion event results in the exchange of membrane lipids and proteins. Alternately, Env-expressing cells can fuse with Env-negative cells resulting in the formation of a syncytium and death for the new fused cell. Here cell death relies on the p53 pathway via p38 and Cdk1 signaling.

Possible Homo sapiens genes, matched automatically to the figure's text: CXCR4, CDK1, CD4, MTOR, BAX
